Organism: Methanosarcina thermophila

Sub-pathway: methane from methyl-coenzyme M
Step 1 of 1: Methyl-coenzyme M reductase subunit alpha, UniProt P22948, EC 2.8.4.1
  coenzyme B + methyl-coenzyme M => coenzyme M-coenzyme B heterodisulfide + methane [RHEA:12532] PMID:2013570
  Cofactors: coenzyme F430
  Location: Cytoplasm
  Function: Component of the methyl-coenzyme M reductase (MCR) I that catalyzes the reductive cleavage of methyl-coenzyme M (CoM-S-CH3 or 2-(methylthio)ethanesulfonate) using coenzyme B (CoB or 7-mercaptoheptanoylthreonine phosphate) as reductant which results in the production of methane and the mixed heterodisulfide of CoB and CoM (CoM-S-S-CoB). This is the final step in methanogenesis.
  Evidence for the pathway: curator inference (PMID:2013570)
Step 1 of 1: Methyl-coenzyme M reductase subunit beta, UniProt P22949, EC 2.8.4.1
  coenzyme B + methyl-coenzyme M => coenzyme M-coenzyme B heterodisulfide + methane [RHEA:12532] PMID:2013570
  Cofactors: coenzyme F430
  Location: Cytoplasm
  Evidence for the pathway: curator inference (PMID:2013570)
Step 1 of 1: Methyl-coenzyme M reductase subunit gamma, UniProt P22950, EC 2.8.4.1
  coenzyme B + methyl-coenzyme M => coenzyme M-coenzyme B heterodisulfide + methane [RHEA:12532] PMID:2013570
  Cofactors: coenzyme F430
  Location: Cytoplasm
  Evidence for the pathway: curator inference (PMID:2013570)

Pathway: methyl-coenzyme M reduction (one-carbon metabolism) in Methanosarcina thermophila.
